Pathway: malonyl-CoA biosynthesis
Organism: Pseudomonas savastanoi pv. phaseolicola (strain 1448A / Race 6) (Pseudomonas syringae pv. phaseolicola (strain 1448A / Race 6))

Class: Lipid metabolism

Sub-pathway: malonyl-CoA from acetyl-CoA
Step 1 of 1: Acetyl-coenzyme A carboxylase carboxyl transferase subunit alpha, gene accA (PSPPH_3824), UniProt Q48F75, EC 2.1.3.15
  N(6)-carboxybiotinyl-L-lysyl-[protein] + acetyl-CoA = N(6)-biotinyl-L-lysyl-[protein] + malonyl-CoA [RHEA:54728]
  Location: Cytoplasm
  Evidence for the pathway: by sequence model
Step 1 of 1: Acetyl-coenzyme A carboxylase carboxyl transferase subunit beta, gene accD (PSPPH_1658), UniProt Q48L24, EC 2.1.3.15
  N(6)-carboxybiotinyl-L-lysyl-[protein] + acetyl-CoA = N(6)-biotinyl-L-lysyl-[protein] + malonyl-CoA [RHEA:54728]
  Cofactors: Zn(2+)
  Location: Cytoplasm
  Function: Component of the acetyl coenzyme A carboxylase (ACC) complex. Biotin carboxylase (BC) catalyzes the carboxylation of biotin on its carrier protein (BCCP) and then the CO(2) group is transferred by the transcarboxylase to acetyl-CoA to form malonyl-CoA.
  Evidence for the pathway: by sequence model
